EIF3I
Type: protein
Organism: Homo sapiens
Identifier: Q13347
Protein name: Eukaryotic translation initiation factor 3 subunit I

Targets:
- EIF3I up-regulates TGFBR2 by binding. PMID 9774674
- EIF3I is a component of EIF3_complex (complex). PMID 16920360